Curated chemical-gene interactions, Comparative Toxicogenomics Database (part 1 of 9)
Organism: Rattus norvegicus

The compound results in decreased expression of mRNA:
- A3galt2, Aak1, Aar2, Abca16, Abca2, Abca7, Abcc1, Abcc3, Abcd4, Abcg3l3, Abhd13, Abhd17b, Abhd17c, Abhd18, Abi2, Abl1, Abt1, Acap2, Acbd3, Acbd5, Acbd7, Ace, Ache, Ackr3, Acp4, Acss1, Actl10, Actl7a, Actl7b, Actr2, Acvr1b, Acyp1, Adam33, Adamts10, Adamts15, Adar, Adarb1, Add3, Adgra2, Adgrb2, Adgrl2, Adgrv1, Adnp, Ado, Aebp2, Afdn, Aff4, Ager, Agps, Agrn, Ahcyl1, Ahcyl2, Ahdc1, Ahi1, Ahrr, Aifm1, Akap11, Akap13, Akap17b, Akap5, Akap7, Akap8, Akap9, Akr1b10, Alg10, Alg11, Alkbh4, Alms1, Alx3, Amd1, Amer1, Amhr2, Amigo1, Amot, Anapc1, Anapc10, Ankfy1, Ankib1, Ankrd10, Ankrd11, Ankrd13c, Ankrd16, Ankrd17, Ankrd37, Ankrd40, Ankrd44, Ankrd49, Ankrd50, Ankrd52, Ankrd53, Ankzf1, Anlnl1, Ano6, Anp32e, Anxa1, Aoc3, Ap3m1, Ap5b1, Ap5s1, Apc, Apex2, Api5, Aplf, Aplp2, Apoc1, Apoe, Apol11a, Apol3l1, Appbp2, Aqp1, Arc, Arf6, Arfgef1, Arfgef3, Arglu1, Arhgap12, Arhgap21, Arhgap31, Arhgap33, Arhgap35, Arhgap5, Arhgef12, Arhgef39, Arhgef5, Arid1a, Arid2, Arih1, Ark2n, Arl10, Arl13b, Arl2bp, Arl4a, Arl6ip5, Armc5, Armcx1, Armcx3, Armcx4, Armcx6, Arnt2, Arpc1a, Arpc4, Arpc5, Arpp19, Arr3, Arrb1, Arsg, Arxes2, Asf1a, Ash1l, Aspa (PMID 33387578)
- Asph, Atat1, Ate1, Atf4, Atf5, Atf7, Atf7ip, Atl3, Atm, Atp11a, Atp13a3, Atp1a2, Atp1b3, Atp2b4, Atp2c1, Atp5mc3, Atp5mf, mt-Atp6, Atp6v1e1, mt-Atp8, Atp8b2, Atp9b, Atrnl1, Atxn1l, Atxn2, Atxn7l3, Aurka, Avil, B3galnt1, B3galt6, B3gnt2, B4gat1, Bace1, Bace2, Bag5, Bahd1, Bambi, Baz1b, Bbs10, Bbs12, Bbx, Bcam, Bcl10, Bcl2l2, Bcl9, Bclaf3, Bcor, Bcorl1, Becn1, Bet1l, Bicc1, Birc6, Blcap, Bles03, Bltp1, Bltp2, Blvra, Bmp2k, Bmp3, Bmp4, Bnip3l, Bod1l1, Bpnt2, Bptf, Brcc3, Brd10, Brd8, Brms1l, Brpf1, Brwd1, Brwd3, Btaf1, Btbd1, Btbd7, Bzw2, C10h5orf15, C11h3orf70, C12h12orf76, C15h14orf119, C17h5orf24, C17h7orf25, C1d, C1h11orf42, C1qtnf1, C1qtnf6, C1s, C2cd3, C2cd4c, C2cd4d, C2cd5, C2h4orf46, C4a, C5ar2, C5h1orf216, C8h15orf61, Tslig2, Cab39, Cabin1, Cacna2d1, Cacna2d2, Cald1, Calhm5, Calm2, Calm3, Calml3, Camk2n1, Camkk2, Camsap1, Camsap2, Camta1, Cand1, Cand2, Capn8, Capza1, Card14, Card6, Carmil1, Golm2, Casp1, Cast, Castor2, Cavin1, Cavin2, Cbfa2t2, Cbfb, Cbl, Cbll1, Cbr1, Cbx2, Cbx6, Cbx7, Ccdc142, Ccdc163, Ccdc17, Ccdc175, Ccdc32, Ccdc39, Ccdc47, Ccdc50, Ccdc71, Ccdc71l, Ccdc8, Ccdc80, Ccnb3, Ccnc, Ccnf, Ccnj, Ccnjl, Ccnq, Ccnyl1 (PMID 33387578)
- Ccp110, Cd200r1, Cd24, Cd248, Cd2bp2, Cd9, Cd99l2, Cd99l4, Cdan1, Cdc14a, Cdc20, Cdc23, Cdc25a, Cdc26, Cdc37l1, Cdc42bpa, Cdc42bpb, Cdc42ep2, Cdc42ep4, Cdca4, Cdcp1, Cdh11, Cdk1, Cdk12, Cdk13, Cdk19, Cdk5r1, Cdkl5, Cdkn1b, Cdkn2b, Cdkn2c, Cdon, Cdr2l, Cds2, Cdx2, Cebpe, Cela2a, Celf1, Celf2, Celf3, Celf5, Celsr1, Cemip2, Cenpa, Cenpc, Cenpl, Cep162, Cep170, Cep170b, Cep250, Cep295nl, Cep55, Cep68, Cers4, Cert1, Ces4a, Cfap276, Cfap53, Cfap97, Cfp, Cggbp1, Chac2, Chad, Chd1, Chd4, Chd6, Chd8, Chmp1b2, Chmp7, Chpf2, Chrna2, Chrna7, Chst14, Chst4, Chst7, Chsy1, Chtf8, Cilp, Cimap1a, Cisd2, Cit, Ckap4, Ckap5, Cks2, Clasp2, Clcf1, Cldn12, Cldn15, Cldn19, Cldn20, Cldn22, Clec11a, Clec3b, Clec4a1, Clec5a, Clp1, Clstn1, Cluh, Cmah, Cmtm4, Cmtm6, Cnbd2, Cnep1r1, Cnot7, Cntf, Cntrl, Coa3, Coa4, Coa5, Cog8, Coil, Col16a1, Col3a1, Col4a1, Col4a2, Col4a3, Col5a1, Col9a2, Colec10, Cops7b, Coro6, Cox19, mt-Co2, Cox20, mt-Co3, Cp, Cpap, Cplane1, Cplx2, Cpne1, Cpne3, Cpox, Cpsf2, Cpsf7, Cradd, Crb2, Creb3l1, Crebl2, Crebzf, Crip1, Cript, Crk, Crot, Crybg1, Crybg3, Csdc2, Csnk1g3, Cspg4, Cspg4b, Cstf2t (PMID 33387578)
- Ctbp2, Ctcf, Ctdsp2, Ctdspl, Ctf1, Ctla2a, Ctnna1, Ctnnd1, Ctr9, Cul4b, Cul7, Cxcl17, Cxcr2, Cyb561, Cyb5d1, Cyb5r2, Cybb, Cybrd1, Cyfip1, Cyp11b2, Cyp11b3, Cyp27b1, Cysltr1, mt-Cytb, Da2-19, Dab2, Dag1, Dapk1, Dazap2, Dbf4, Dcaf1, Dcaf12l2, Dcaf17, Dcaf6, Dcaf7, Dcbld1, Dchs1, Dcp2, Dctn5, Dcun1d4, Ddb1, Ddhd2, Ddx24, Ddx3x, Ddx5, Defa7, Degs1l2, Dennd11, Dennd1b, Dennd3, Dennd4c, Depdc1b, Depp1, Dexi, Dffa, Dgcr2, Dgcr8, Dhx15, Dhx33, Dhx40, Dhx9, Diaph1, Dicer1, Dipk2a, Dkk1, Dlg5, Dlgap5, Dlx3, Dlx4, Dmd, Dmxl1, Dmxl2, Dnaaf9, Dnaja2, Dnajc10, Dnajc13, Dnajc14, Dnajc16, Dnajc27, Dnajc28, Dnal1, Dnali1, Dnm1, Dnmt3b, Dock1, Dock11, Dock7, Dock9, Dok2, Dolk, Doxl2, Dph1, Dph6, Dpp8, Dppa4, Dpy19l1, Dpysl2, Dpysl3, Dr1, Dse, Dsel, Dsp, Dstyk, Dtx3l, Dusp14, Dusp14l1, Dusp18, Dusp3, Dusp4, Dync1h1, Dync1li1, Dync2h1, Dync2i1, Dynll1, Dynll2, E2f5, E2f6, Eaf1, Edc4, Edem3, Eea1, Eeig2, Efcab14, Efhd2, Efna4, Efna5, Efnb1, Efnb2, Efr3a, Efr3b, Egfl6, Egfl8, Egflam, Egln2, Egln3, Egr1, Ehbp1, Ehd2, Eid1, Eid2, Eif1a, Eif1ax, Eif2ak3, Eif4a1, Eif4a2, Eif4e2, Eif4enif1, Eif4g3, Eif5a2, Elf2 (PMID 33387578)
- Elf4, Elfn1, Elk1, Elk3, Elk4, Elovl7, Elp1, Elp2, Elp3, Emc1, Emilin1, Eml4, Eml5, Emp2, Emx2, Enc1, Enpp2, Enpp4, Enpp5, Ensa, Eny2, Eogt, Ep400, Epb41l2, Ephb2, Epm2aip1, Epop, Eppin, Eps15, Erc1, Ercc3, Ercc6l, Ercc6l2, Erlin2, Ermn, Ermp1, Esf1, Esrp2, Esyt2, Esyt3, Etaa1, Etfrf1, Ets1, Etv1, Evi5, Exo5, Exoc2, Exoc8, Exosc6, Exosc9, Exph5, Extl2, Extl3, F2r, F2rl1, F3, F8, F8a1, Fadd, Faim, Fam110c, Fam111a, Fam114a1, Tcaf2, Fam120a, Fam135a, Fam151a, Fam168a, Fam181b, Fam184a, Tasor, Tasor2, Fam20b, Mims1, Fam222b, Fam241a, Fam32a, Fam43b, Fam53c, Fam72a, Fam76b, Lratd2, Fam8a1, Fam91a1, Fancb, Fancd2os, Fancf, Fancm, Fat4, Faxdc2, Fbh1, Fbn1, Fbn2, Fbp2, Fbxl12, Fbxl17, Fbxl5, Fbxo10, Fbxo11, Fbxo30, Fbxo33, Fbxo46, Fbxo5, Fbxw11, Fbxw2, Fem1a, Fem1b, Fem1c, Fen1, Fermt2, Fgf11, Fgf22, Fgf5, Fgfbp1, Fibin, Fjx1, Fkbp14, Fkbp15, Fkbp1b, Fkrp, Fktn, Flnb, Flnc, Flrt2, Flvcr1, Fmo9, Fmod, Fnbp1l, Foxc1, Foxd1, Foxe1, Foxf1, Foxj2, Foxm1, Foxo4, Foxq1, Foxs1, Fras1, Frem1, Frem2, Frg1-ps1, Frmd4b, Frrs1, Fsbp, Fubp1, Fundc1, Fut2, Fut4, Fxyd3, Fyttd1 (PMID 33387578)
- Fzd2, Fzd3, Fzd6, G3bp1, G3bp2, G4, Gabarapl2, Gabbr1, Gabpb2, Galnt1, Galnt7, Galr2, Gan, Gapvd1, Gas1, Gas2l3, Gas7, Gbf1, Gbp3, Gca, Gcc1, Gcc2, Gcm2, Gcn1, Gdf11, Gdf3, Gdf6, Gdpd2, Gemin7, Gfm2, Gfod1, Gga3, Ggn, Ghrh, Ghrl, Gigyf1, Gimap9, Gjc1, Glb1l, Glce, Gle1, Glg1, Glis2, Glp1r, Glrx, Glt8d1, Glyr1, Gmfb, Gmppb, Gnai3, Gnao1, Gnat1, Gnb1, Gnb3, Gnb4, Gng10, Gng12, Gng13, Gng8, Gnl3l, Gnrh1, Golga4, Golgb1, Golim4, Golph3, Gon4l, Gopc, Gosr1, Gpatch8, Gpkow, Gpn3, Gpr153, Gpr161, Gpr162, Ackr5, Gpr21, Gpr27, Gpr37, Gpr39, Gpr75, Gpr85, Gprasp1, Gprc5b, Gpx8, Grb10, Grin3b, Grk5, Gsk3b, Gstm1, Gstp1, Gtf2a1, Gtf2h5, Gtf2i, Gtpbp2, Gxylt1, Gxylt2, Gzf1, H1f10, H2ax, H3f3a, H3f3b, H6pd, Habp4, Hacd3, Hacd4, Hapstr1, Haspin, Haus3, Hbe1, Hdac2, Heatr4, Heatr5a, Hectd3, Hectd4, Heg1, Helb, Herc2, Hexd, Hexim1, Hhatl, Hif1an, Higd1a, Hip1, Hipk1, Hipk2, Hipk3, Hist3h2ba, Hjurp, Hlx, Hmbox1, Hmga2, Hmgb2, Hmgb2l1, Hmgb2-ps6, Hmgb3, Hmgxb3, Hmx2, Hnrnpa2b1, Hnrnpf, Hnrnph2, Hnrnpm, Hnrnpu, Hnrnpul2, Homez, Hook1, Hoxa10, Hoxa7, Hoxb5, Hoxb6, Hoxb9 (PMID 33387578)
- Hoxc10, Hoxc12, Hoxc5, Hoxc8, Hoxc9, Hoxd10, Hoxd13, Hoxd8, Hoxd9, Hp, Hp1bp3, Hpcal4, Hpdl, Hps3, Hps6, Hr, Hrct1, Hs2st1, Hs6st1, Hsbp1, Hspa12b, Hspb7, Htr1b, Htr4, Htt, Hyal2, Hyal3, Hycc1, Hykk, Iba57, Ibtk, Icam5, Ice1, Id1, Id3, Ier3, Ier5l, Ifi44, Ifi44l, Ifi47, Ifit1bl, Ifitm1, Ifitm5, Ifnar1, Ift140, Ift70a1, Ift70b, Ift80, Igf2r, Igfbp5, Igip, Igsf10, Igsf3, Igsf6, Igsf9, Igsf9b, Igtp, Iho1, Ikbip, Ikbke, Il18, Il1r1, Il1rap, Il21r, Il22ra2, Ildr2, Incenp, Ing5, Inhbe, Inka2, Ino80, Insyn1, Insyn2a, Ints5, Ints6l, Ints9, Ip6k1, Ipo9, Ipp, Iqgap1, Iqgap2, Ireb2, Irf2bp1, Irgq, Isg15, Isg20l2, Islr, Ism2, Ist1, Itgav, Itgb8, Itpkb, Itpripl1, Itsn1, Jagn1, Jmjd8, Josd1, Jph4, Jpt2, Jrk, Jrkl, Kat6a, Katnbl1, Kbtbd2, Kbtbd3, Kbtbd4, Kcna4, Kcna7, Kcnc3, Kcnd1, Kcnj11, Kcnk18, Kcnk3, Kcnk6, Kcnrg, Kcnv1, Kcnv2, Kctd10, Kctd11, Kctd14, Kctd9, Kdm1a, Kdm2a, Kdm3a, Kdm3b, Kdm5a, Khdc4, Khdrbs1, Khdrbs3, Khnyn, Khsrp, Kiaa1958, 2510039O18Rikl, Kidins220, Kif13a, Kif13b, Kif14, Kif20a, Kif22, Kif23, Kif28, Kif2a, Kif2c, Kif3b, Kif5a, Kif5b, Kifap3, Kir3dl1, Kit, Kitlg (PMID 33387578)
- Klf12, Klf13, Klf16, Klf5, Klf8, Klhdc8b, Klhl11, Klhl12, Klhl17, Klhl18, Klhl23, Klhl29, Klhl30, Klhl34, Klhl42, Klhl5, Klhl9, Klk14, Kmt2a, Kmt2c, Kmt2e, Kmt5b, Knop1, Kpna2, Kpna3, Kras, Krit1, Krt15, Krt19, Krt35, L3mbtl2, L3mbtl3, Lamb1, Lamc1, Larp4b, Lars2, Lbh, Lcat, Lcorl, Ldlrap1, Lef1, Lemd3, Leng8, Leng9, Leo1, Leprot, Lgalsl, Lhx4, Limch1, Lime1, Lims1, Lin52, Lin7c, Lingo1, Lipe, Lix1l, Llph, Lmln, Lmnb1, Lmtk2, Lnpep, Lnx1, Lpar6, Lpcat1, Lrba, Lrch3, Lrcol1, Lrfn1, Lrfn3, Lrr1, Lrrc29, Lrrc39, Lrrc58, Lrrc71, Lrrc8a, Lrrc8e, Lrrk1, Lrrk2, Lrrn4, Lsm3, Lsm6, Ltbp2, Lurap1, Ly6cl1, Lyrm2, Lysmd1, Lzts1, Lzts3, Macf1, Macir, Madd, Mafa, Mafg, Magea13, Mageb16, Mageb4, Magec2l1, Maged2, Magee1, Mageh1, Magi1, Magi3, Magix, Malt1, Maml1, Mamstr, Man2a2, Manea, Map1a, Map1b, Map1lc3b, Map3k1, Map3k7, Map4k3, Map4k4, Map6d1, Map7d1, Mapk12, Mapk14, Mapk1ip1l, Mapk7, Mapk8ip3, Marchf6, Marchf7, Marchf8, Mark1, Mat2a, Matn2, Max, Mb21d2, Mblac1, Mblac2, Mbnl1, Mboat1, Mbtd1, Mbtps1, Mbtps2, Mcc, Mcfd2, Mcm9, Mctp1, Mdc1, Mecom, Med1, Med12l, Med13, Med14, Med18, Med22, Med6 (PMID 33387578)
- Med7, Mef2a, Megf11, Megf6, Mepce, Metap2, Mettl18, Mex3c, Mex3d, Mfap3, Mfhas1, Mfn1, Mfn2, Mfsd12, MFSD14A, Slc71a2, Slc61a1, Mfsd6, Mfsd8, Mga, Mgat1, Mgat2, Mgat3, Mgat4d, Mgat5, Mgrn1, Mib1, Mical2, Micu2, Mief2, Mier1, Miip, Mink1, Minpp1, Mios, Mis12, Mk1, Mkrn3, Mlec, Mlkl, Mllt10, Mllt11, Mlst8, Mlxip, Mmd, Mmgt1, Mmp14, Mmp19, Mmut, Moap1, Mocs3, Mog, Mon1b, Mon2, Morc2, Morf4l2, Mospd1, Mospd2, Mov10, Moxd1, Mphosph6, Mpig6b, Mplkip, Mpnd, Mr1, Mrc2, Mrm2, Mrm3, Mroh1, Mroh2a, Mrpl34, Mrpl41, Mrpl41l1, Mrpl49, Mrpl51, Mrpl57, Mrps12, Msantd4, Msh6, Msl1, Msl3l2, Msmp, Mss51, Mt2, Mt3, Mterf1, Mterf2, Mterf4, Mtif3, Mtmr12, Mtmr3, Mtmr4, Mtmr6, Mtor, Mtr, Mtrex, Mturn, Mtx3, Pwwp3b, Mx1, Mx2, Mxd4, Mycbp2, Myef2, Myh10, Mylip, Mylk, Mynn, Myo10, Myo1b, Myo1f, Myo5b, Myo7a, Myo9a, Myo9b, Myocd, Myof, Myorg, Myrf, Mzf1, Mzt1, N4bp2, N4bp2l2, Naa30, Naa40, Nab1, Nanog, Nap1l3, Nav1, Ncam1, Ncaph, Ncbp1, Nck1, Nckap1, Ncoa1, Ncoa6, mt-Nd1, mt-Nd2, mt-Nd3, mt-Nd4, mt-Nd4l, mt-Nd5, mt-Nd6, Ndrg4, Ndst1, Ndst2, Ndufaf1, Ndufaf4, Ndufb3, Nek2 (PMID 33387578)
- Nek2l1, Neo1, Neto2, Neu3, Neurl1b, Nf2, Nfasc, Nfe2l3, Nfya, Ngrn, Nhlrc3, Nid1, Nid2, Nim1k, Nin, Ninl, Nip7, Nipa2, Nktr, Nkx2-3, Nlgn2, Nlgn3, Nlk, Nln, Nlrp1a, Nme7, Nnat, Nol4l, Nol9, Nom1, Notch3, Np4, Npat, Npepps, Nploc4, Npr3, Nptn, Npy1r, Nr2c2, Nr2f1, Nr6a1, Nras, Nrbf2, Nrde2, Nrep, Nrn1, Nsd1, Nsd2, Nsd3, Nsun4, Nt5dc3, Ntaq1, Ntf4, Ntrk2, Ntsr1, Nucks1, Nufip2, Numa1, Nup153, Nup210, Nup62, Nus1, Nxpe2, Nxpe3, Nxph4, Nxt2, Nynrin, Oasl2, Oaz2, Ocln, Oga, Olfml2a, Olfml3, Opa3, Oprk1, Or10al7, Ormdl1, Osbp, Osbpl3, Osbpl5, Otog, Otud4, Oxsr1, P2ry10, P2ry10b, P2ry4, Pabir1, Pabir2, Pabpn1, Padi3, Pafah2, Pagr1, Pak2, Palldl1, Pan3, Paqr7, Paqr8, Pard6b, Parg, Parp14, Parp9, Pars2, Paxbp1, Pbdc1, Pbrm1, Pcbp1, Pcdh19, Pcdha10, Pcdha11, Pcdha12, Pcdha13, Pcdha4, Pcdha6, Pcdha7, Pcdha8, Pcdha9, Pcdhac1, Pcdhac2, Pcdhb10, Pcdhb11, Pcdhb13, Pcdhb14, Pcdhb19, Pcdhb2, Pcdhb21, Pcdhb22, Pcdhb3, Pcdhb4, Pcdhb5, Pcdhga8, Pcdhgb6, Pcgf1, Pcgf3, Pcm1, Pcmtd2, Pcnx3, Pcyox1, Pcyox1l, Pcyt1a, Pcyt1b, Pdcd11, Pdcd6ip, Pde7a, Pdf, Pdp1, Pdpr, Pds5a, Pds5b, Pdxp, Pdzd2 (PMID 33387578)
- Pdzd7, Pdzd8, Pdzd9, Pear1, Peg12, Peg3, Peli1, Pet100, Pfn2, Pgghg, Pgpep1, Phactr4, Phb1, Phf2, Phf20, Phf23, Phf6, Phf8, Phlpp2, Phrf1, Phtf1, Phtf2, Pi15, Pianp, Picalm, Piga, Pigg, Pigm, Pign, Pigw, Pik3c2b, Pik3cd, Pik3r3, Pik3r4, Pikfyve, Pin4, Pip4k2b, Pip5k1c, Piwil4, Pja1, Pja2, Pkd1, Pkd1l1, Pkd2, Pkdcc, Pkhd1l1, Pkn2, Pla2g2a, Pla2g2d, Pla2g5, Plac1, Plag1, Plagl2, Plce1, Plekha1, Plekha5, Plekhf2, Plekhg2, Plekhh2, Plekhm1, Plet1, Plk1, Plk4, Plpp3, Plpp6, Plscr1, Plscr2, Plscr4, Plxna1, Plxnb1, Plxnc1, Pmaip1, Pnisr, Pnma2, Pnma8b, Pnrc2, Podxl, Pogk, Polr1a, Polr2a, Polr2b, Polr2e, Polr3b, Pomt2, Pop7, Postn, Pp2d1, Ppat, Ppfia1, Pphln1, Ppip5k2, Ppm1e, Ppp1cc, Ppp1r13b, Ppp1r15b, Ppp1r18, Ppp2cb, Ppp2r5a, Ppp4r2, Ppp4r3b, Ppp6r3, Pprc1, Pramef8, Prc1, Prdm2, Prdm4, Prelid3a, Prelp, Prickle4, Prkaca, Prkacb, Prkar2a, Prkcb, Prlhr, Prnp, Proca1, Prom2, Proser1, Prp2l1, Prpf18, Prpf40a, Prpf4b, Prpf8, Prr14l, Prr15, Prr15l, Prr3, Prr36, Prrc2a, Prrc2b, Prrt2, Prss23, Prss35, Pskh1, Psma2, Ptafr, Ptbp3, Ptch1, Ptger1, Ptgfrn, Ptgir, Ptp4a2, Ptpn11, Ptpn13, Ptpn9, Ptprc, Ptprg, Ptprj, Ptprs, Ptrh2 (PMID 33387578)
- Pttg1, Pum2, Purg, Pus3, Pwwp2a, Pygo2, Pyurf, Qrich1, Rab11fip2, Rab11fip3, Rab18, Rab1a, Rab23, Rab32, Rab33b, Rab35, Rab6a, Rab8b, Rab9a, Rabif, Rabl3, Rad21, Ralbp1, Ralgapa1, Ralgapa2, Ramac, Rangap1, Rap1a, Rap1b, Rap1gds1, Rap2b, Rapgef6, Rasa1, Rasa2, Rasl10a, Rasl11a, Rassf9, Rbbp4, Rbbp6, Rbfox1, Rbis, Rbm14, Rbm15b, Rbm25l1, Rbm4, Rbmx, Rbmxl1, Rbpj, Rbpjl2, Rbsn, Rcan3, Rcbtb1, Rcn2, Rcor1, Rec114, Reck, Relch, Rell1, Rep15, Rere, Rest, Retreg3, Rev1, Rev3l, Rflnb, Rfx5, Rfxap, RGD1306474, RGD1309362, RGD1311745, Rgma, Rgmb, Rgs12, Rgs20, Rhbdl3, Rhobtb1, Rhoxf5, Ric1, Ric8b, Rictor, Riox1, Rmi2, Rmnd5a, Rnase6, Rnaseh2c, Rnasel, Rnd3, Rnf103, Rnf113a1, Rnf145, Rnf146, Rnf149, Rnf181, Rnf187, Rnf213, Rnf214, Rnf227, Rnf24, Rnf26, Rnf38, Rnf44, Rnf6, Rnft1, Robo1, Robo2, Rock1, Rock2, Rp2, Rpa3, Rpgrip1l, Rpl39l1, Rpl7l1, Rps4x-ps9, Rps6kb1, Rps6kc1, Rpusd2, Rraga, Rsl1d1, Rspo2, RT1-M3-1, RT1-M6-2, RT1-N3, RT1-T24-1, Rtf1, Rtl6, Rtl8a, Rtn4, Rtn4r, Rtn4rl1, Rufy3, S100a1, S100a16, S100a4, S100a6, S100a8, S100z, S1pr2, Sacs, Sall2, Samtor, Sap25, Sap30l, Sav1, Sbf1, Scaf11, Scaf8, Scara5, Scarb2, Scd2, Scgb1c1 (PMID 33387578)
- Scin, Scn4b, Scoc, Scrib, Sctr, Scube3, Sdc4, Sdf2, Sdhaf4, Sec14l3, Sec14l4, Sec16a, Sec23a, Sec23ip, Sec24c, Sec31b, Sema3c, Sema3f, Sema4d, Sema5a, Sema6a, Senp2, Senp3, Senp5, Senp8, Sephs2, Septin10, Septin11, Septin2, Septin7, Septin8, Serinc1, Serinc4, Serpina3n, Serpinc1, Serpine3, Sertad1, Sesn3, Sestd1, Setd3, Setd5, Setd7, Setdb1, Setdb2, Setmar, Setx, Sf3b1, Sf3b2, Sf3b6, Sfi1, Sfr1, Sfswap, Sft2d2, Sft2d3, Sfxn3, Sgcb, Sgo1, Sgsm2, Sh2b1, Sh3bgrl, Sh3bgrl3, Sh3d19, Mnmip1, Sh3pxd2a, Sh3pxd2b, Sh3tc2, Shank1, Shc1, Shisa7, Shprh, Shroom4, Siah1, Simc1, Sin3a, Six4, Ska2, Skp1, Slamf8, Slbp, Slc10a5, Slc12a6, Slc14a1, Slc15a3, Slc16a2, Slc16a4, Slc18a2, Slc1a7, Slc23a4, Slc24a5, Slc25a2, Slc25a23, Slc25a24, Slc25a27, Slc25a36, Slc25a51, Slc27a1, Slc28a2, Slc2a10, Slc2a3, Slc30a1, Slc30a4, Slc31a2, Slc33a1, Slc35a2, Slc35b2, Slc35c1, Slc35d2, Slc35g3, Slc36a4, Slc37a3, Slc38a10, Slc38a2, Slc38a6, Slc39a9, Slc41a1, Slc44a2, Slc45a4, Slc4a4, Slc5a1, Slc5a5, Slc6a16, Slc7a6, Slc8a1, Slc8a2, Slc9a1, Slc9a5, Slc9a6, Slc9b1, Slfn9, Slfn2, Slfn5, Slirp, Slit3, Slitrk6, Slk, Slmap, Slx4, Smad3, Smarca1, Smarca4, Smarca5, Smarcc1, Smarcc2, Smco1, Smcr8, Smg1, Smg6, Smg8, Smim12, Smim13 (PMID 33387578)
- Smim15, Smim22, Smim3, Smim5, Smim7, Smug1, Smurf2, Snapc5, Sned1, Snhg11, Snrnp200, Snrnp35, Snrnp70, Snrpd1, Snu13, Snx13, Snx14, Snx18, Snx4, Socs2, Socs4, Socs5, Socs6, Son, Sorbs1, Sort1, Sos1, Sos2, Sowahc, Sowahd, Sox12, Sp1, Sp4, Sp6, Sp9, Spaca5, Spaca6, Spacdr, Spag5, Spag9, Spata2, Spata21, Spata25, Spata46, Spata9, Spcs2, Spef1, Spen, Spin2a, Spock1, Spon2, Spopl, Sppl2a, Spred2, Sprtn, Spry2, Spry4, Spsb1, Spsb4, Sptan1, Sptb, Sptbn1, Srbd1, Srcap, Srek1ip1, Srf, Srgap3, Srgn, Srp9, Srsf10, Srsf11, Srsf2, Srsf3, Srsf5, Srsf6, Ss18, Ssc5d, Ssh2, Sspn, Ssx2ip, St14, St3gal1, St3gal2, St6galnac6, Stard7, Stard9, Steap2, Stk11, Stk38, Stk4, Stmp1, Ston1, Strn, Stx16, Stx1b, Stx7, Stxbp4, Styx, Sub1, Suco, Sulf1, Supt16h, Surf1, Susd3, Susd4, Sv2a, Svbp, Svil, Swsap1, Syce1l, Syce2, Sycp3, Syncrip, Syne3, Syngap1, Synj2, Synj2bp, Synm, Sypl1, Syt11, Sytl4, Szrd1, Tab2, Tacc1, Tacc2, Tacc3, Tacr1, Tada2b, Taf2, Taf5l1, Taf7, Taf9, Tagap, Taok2, Tardbp, Tas1r1, Tbc1d20, Tbc1d2b, Tbc1d4, Tbcc, Tbk1, Tbl1x, Tbl1xr1, Tbx10, Tbx19, Tceal8, Tceal9, Tceanc, Tcf20, Tcf21 (PMID 33387578)
- Tcf23, Tcf7, Tcp11l1, Tcta, Tdg, Tead1, Tecpr1, Tenm3, Terf2ip, Tet2, Tet3, Tex30, Tfap2a, Tfcp2l1, Tfpi, Tgap1, Tgfb2, Tgfbr1, Tgfbrap1, Tgif1, Tgoln2, Tgs1, Thap11, Thbs1, Them5, Thoc2, Thtpa, Tia1, Tial1, Tiam1, Ticam2, Tigd2, Tigd3, Tigd5, Timm17a, Timm17al1, Timm29, Timm8b, Tirap, Tjp1, Tjp2, Tlcd3a, Tlcd4, Tle2, Tlk1, Tlnrd1, Tlr3, Tlr4, Tlr5, Tm4sf1, Tm4sf5, Tm9sf2, Tm9sf3, Tmcc3, Tmed5, Tmem100, Tmem11, Tmem115, Tmem123, NEWGENE_1311937, Tmem127, Tmem131l, Tlcd5, Tmem140, Tmem150b, Tmem151a, Tmem151b, Tmem164, Tmem165, Tmem170a, Tmem177, Tmem179, Tmem18, Tmem184c, Tmem185a, Tmem185b, Tmem186, Tmem198b, Tmem203, Tmem216, Tmem240, Tmem253, Tmem263, Cdc50a, Tmem37, Tmem50b, Tmem51, Tmem60, Tmem64, Tmem69, Tmem70, Tmem81, Tmem86b, Tmem87b, Tmpo, Tmprss6, Tmsb15b2, Tmt1b, Tmub2, Tmx3, Tnfaip1, Tnfaip8, Tnfrsf25, Tnfsf9, Tnks, Cnot12, Tnpo1, Tnrc18, Tnrc6b, Tnrc6c, Tns3, Togaram1, Tomm22, Tomm7, Tor1aip2, Tor1b, Tor4a, Tp53bp1, Tp53bp2, Tpbg, Tpr, Tprkb, Tprn, Ift54, Trak1, Trak2, Tram1l1, Tram2, Trappc10, Trappc2, Trappc2b, Trappc5, Triap1, Trib1, Trib2, Trim13, Trim17, Trim21, Trim25, Trim32, Trim33, Trim36, Trim44, Trim5, Trim6, Trip12, Tyw2, Trmt5, Ro60, Trpm5 (PMID 33387578)
- Trpv6, Tspan14, Tspan3, Tspear, Tspoap1, Tspyl1, Tspyl4, Tsr1, Tssc4, Tssk3, Tstd1, Tstd3, Ttbk2, Ttc12, Ttc14, Ttc3, Ttc5, Ttc7a, Ttc9c, Tti1, Ttl, Ttyh1, Tub, Tuba1c, Tubb4b, Tubgcp6, Tulp4, Tvp23a, Twf1, Twist1, Polr1f, Twsg1, Txlna, Txndc11, Uba3, Ubap2l, Ubash3b, Ube2d1, Ube2d2, Ube2h, Ube2l3, Ube3c, Ube4b, Ubiad1, Ubn1, Ubn2, Ubqln2, Ubr1, Ubr2, Ubr3, Ubr5, Ubtd2, Ufsp1, Ugcg, Ugdh, Uggt1, Ugt8, Uhrf2, Unc119b, Unc5cl, Upf3b, Uqcc3, Uqcc4, Usf3, Usp12, Usp24, Usp27x, Usp28, Usp29, Usp35, Usp40, Usp44, Usp45, Usp46, Usp47, Usp48, Usp5, Usp51, Usp6nl, Usp7, Utp15, Utp20, Utp3, Vamp1, Vamp8, Vangl2, Vash1, Vash2, Vav2, Vcl, Vcpip1, Virma, Vkorc1l1, Vnn1, Vps13a, Vps37b, Vps4b, Vps54, Vwa5a, Wasf1, Wasf2, Washc2c, Washc4, Wasl, Wdfy2, Wdr20, Wdr26, Wdr35, Wdr37, Wdr44, Wdr47, Wdr53, Wdr5b, Wdr6, Dnaaf10, Wdr97, Wfikkn2, Whrn, Wipf1, Wnk1, Wnk2, Wnk4, Wnt2b, Wnt8b, Wwc3, Xdh, Xiap, Xk, Xkr8, Xkr9, Xpc, Xpr1, Xrcc2, Xrcc3, Xylt2, Yae1, Yap1, Yeats2, Yes1, Ylpm1, Yme1l1, Ypel1, Ypel2, Ypel5, Ythdc2, Ythdf1, Ythdf2, Ythdf3, Ywhab, Ywhag (PMID 33387578)
- Ywhaz, Yy1, Zbed4, Zbtb12, Zbtb22, Zbtb25, Zbtb26, Zbtb3, Zbtb33, Zbtb34, Zbtb4, Zbtb40, Zbtb42, Zbtb44, Zbtb46, Zbtb5, Zbtb6, Zbtb7a, Zbtb7b, Zbtb8os, Zbtb9, Zc3h10, Zc3h12d, Zc3hav1, Zc3hav1l, Zcchc12, Zcchc14, Zcchc17, Zcchc2, Zcchc24, Zcchc3, Zdhhc20, Zdhhc21, Zdhhc22, Zdhhc5, Zeb2, Zfhx2, Zfp105, Zfp113, Zfp136, Zfp146, Zfp148, Zfp169, Zfp180, Zfp182, Zfp207, Zfp239, Zfp251, Zfp260, Zfp266, Zfp300, Zfp317, Zfp318, Zfp322a, Zfp324, Zfp326, Zfp329, Zfp35, ZFP383, Zfp386, Zfp407, Zfp41, Zfp420, Zfp422, Zfp445, Zfp449, Zfp472, Zfp503, Zfp512b, Zfp518b, Zfp526, Zfp57, Zfp579, Zfp593, Zfp605, Zfp606, Zfp609, Zfp612, Zfp628, Zfp629, Zfp637, Zfp644, Zfp646, Zfp652, Zfp655, Zfp667, Zfp668, Zfp687, Zfp689, Zfp7, Zfp709l1, Zfp710, Zfp715, Zfp770, Zfp780b, Zfp780b-ps1, Zfp827, Zfp846, Zfp867, Zfp870, Zfp91, Zfp951, Zfp955a, Zfp958, Zfp964, Zfta, Zfyve16, Zfyve21, Zhx1, Zik1, Zim1, Zmat2, Zmat3, Zmiz1, Zmym3, Zmym4, Zmym5, Zmynd10, ZNF442, Znf48, Znf740, Znf768, Znhit2, Znhit3, Znrd1as1, Zrsr2-ps1, Zscan2, Zscan22, Zswim1, Zswim3, Zwint, Zyg11b, Zzef1 (PMID 33387578)
- Aard, Aatk, Abi3bp, Abra, Acat2, Acat2l1, Acot11, Acp1, Acp5, Acsbg1, Acsl6, Acta2, Actc1, Actg2, Actn2, Actn3, Adam12, Adam22, Adamts20, Adamts6, Adamts9, Adarb2, Adck1, Adcy2, Adcy8, Adgrb3, Adgrl3, Adissp, Adra1a, Aebp1, Afap1l2, Aff2, Aff3, Afg2a, Agap1, Agap2, Agmo, Ago3, Agtr2, Aif1l, Ak4, Ak5, Akap12, Akap17a, Akap6, Akr1a1, Akr7a2, Aldh1l1, Alg2, Alkbh7, Alkbh8, Alox12, Alox12b, Alpk3, Alpp, Ammecr1, Ampd1, Ankle1, Ankrd23, Ankrd34a, Ankrd9, Anks1b, Anln, Ano4, Ano5, Anxa2, Anxa3, Aox4, Ap1s2, Ap1s3, Ap2s1, Ap3s1, Ap3s2, Apba3, Apcdd1, Apln, Apobec2, Apoc3, Apod, Apold1, Aprt, Aqp12a, Aqp3, Aqp4, Arap2, Arb2a, Arhgap11a, Arhgap15, Arhgap19, Arhgap26, Arhgap36, Arhgap42, Arhgef10l, Arhgef26, Arid1b, Arl15, Arl5c, Arsl, Art3, Asb12, Asb18, Asb2, Asb5, Ascc3, Aspm, Astn2, Asxl3, Atad2, Atad5, Atg7, Atg9b, Atp11c, Atp1a3, Atp1b1, Atp1b4, Atp2b1, Atp5f1e, Atp5mc2, Atp5me, Atp5pf, Atp5po, Atp7b, Atrx, Aunip, B3galt4, B3galt5, B3gat2, B430306N03Rikl, B4galnt3, Bach2, Banf1, Bard1, Barhl1, Bbln, Bcan, Bcap29, Bcas1, Bckdhb, Bcl2l15, Bcl7c, Bdnf, Begain, Bend6, Bicd1, Bloc1s1, Bloc1s3, Blvrb, Bmerb1, Bmp8a, Bmp8b (PMID 32109520)
- Bmper, Bnc2, Bnip1, Bok, Bola2, Bop1, Bora, Borcs5, Borcs6, Bpifb6, Braf, Brinp3, Brip1, Btbd16, Btbd9, Btnl9, Bub1, Bub1b, Bysl, C16h10orf71, C1h11orf24, C1h11orf98, C1qtnf12, C1qtnf3, C1qtnf4, C1qtnf9, C3h11orf96, C3h20orf144, C3h9orf50, C7, C9h2orf69, C9h6orf132, Ca13, Caap1, Cables1, Cacna1c, Cacna1d, Cacna1s, Cacna2d3, Cacna2d4, Cacng1, Cacng2, Cacng3, Cacng7, Cactin, Cadm2, Calb2, Calcrl, Calr, Camk1d, Camk2d, Camk2n2, Camkv, Cap2, Capn10, Capn3, Capn6, Carnmt1, Casp4, Casp8ap2, Casq1, Casq2, Casr, Cav3, Cbln2, Cbln4, Ccdc148, Ccdc184, Ccdc69, Ccdc73, Ccdc88a, Ccer2, Ccl1, Ccl21, Ccn3, Ccna2, Ccne1, Ccne2, Ccr5, Ccser1, Cd109, Cd151, Cd34, Cd38, Cd79b, Cd8a, Cdc14b, Cdc45, Cdc6, Cdc73, Cdca2, Cdca3, Cdh10, Cdh12, Cdh19, Cdh6, Cdh8, Cdk14, Cdk17, Cdk5rap2, Cdk6, Cdkl2, Ceacam16, Cebpd, Celf4, Cemip, Cenpe, Cenpf, Cenpi, Cenpk, Cenpu, Cenpw, Cfap73, Cfap90, Cfl2, Chadl, Chat, Chdh, Chic1, Chka, Chm, Chodl, Chrac1, Chrm2, Chrm3, Chst1, Chst11, Chst3, Chsy3, Ciao2a, Ciart, Cidec, Cilk1, Cip2a, Cish, Cited4, Ckap2, Ckap2l, Ckm, Clcn5, Cldn11, Clec10a, Clec2l, Clec3a, Clec4b2, Clec7a, Clic2, Clip3, Clspn, Cltb (PMID 32109520)
- Cltc, Cmtm5, Cmtm7, Cnga3, Cngb1, Cnksr2, Cnmd, Cnn1, Cnot6l, Cntln, Cntn3, Cntn4, Cntn5, Cntn6, Cntnap5b, Coa7, Col19a1, Col1a2, Col24a1, Col4a4, Col7a1, Col8a1, Col9a1, Commd6, Comp, Cope, Coq5, Cox6a2, Cox6b1-ps1, Cox7a2-ps2, Cox7c, Cox8b, Cpa6, Cplx1, Cpne2, Cpne4, Cpne8, Cpsf6, Cpt1b, Cpz, Cr2, Crabp2, Creb1, Creb3l2, Creb5, Crebbp, Creg1, Crhbp, Crppa, Cry2, Cryab, Csap1, Csde1, Csmd3, Csnk1g1, Csrnp1, Csrp3, Cstf3, Cthrc1, Ctnna3, Ctnnd2, Cttn, Cttnbp2, Ctxn3, Cubn, Cuedc2, Cxcl10, Cxcr3, Cycs, Cyld, Cyp2d5, Cyp2f4, Cyrib, Dach2, Dapl1, Dbi, Dcaf15, Dcbld2, Dctpp1, Dcun1d3, Dcxr, Ddhd1, Ddr2, Ddt, Defb1, Defb10, Dek, Dennd1a, Dennd4a, Depdc1, Deptor, Dera, Des, Deup1, Dgcr6, Dgkb, Dgkh, Dgki, Dhcr24, Dhh, Dhrs7c, Diaph3, Diras2, Dis3l2, Dleu7, Dlg2, Dlgap1, Dlgap2, Dlk2, Dlx1, Dmrtb1, Dnaaf1, Dnajb11, Dnajb5, Dnajc1, Dner, Doc2a, Dock4, Dock5, Dok6, Dpcd, Dpf3, Dpp10, Drp2, Dtl, Dusp10, Dusp23, Dysf, E2f3, E2f7, E2f8, Eaf2, Ebf1, Ebpl, Echdc3, Ect2, Eda, Edem2, Edf1, Edil3, Eef1g, Efcab11, Efcab3, Efna2, Ehd4, Ehf, Eid2b, Eif4g1, Elavl2, Ell2 (PMID 32109520)
- Elmo1, Eloc, Emc6, Eml6, Endov, Eno1, Eno3, Enoph1, Enox1, Epb41l4b, Epdr1, Epha3, Epha5, Epha7, Epha8, Ephb3, Epsti1, Erc2, Erfe, Eri2, Esco2, Espl1, Esrra, Esrrg, Etnk2, Eva1a, Ewsr1, Exoc4, Eya3, Faap100, Faim2, Fam107a, Fam110a, Fam110d, Fam131b, Fam135b, Fam163a, Fam167b, Fam169a, Mims2, Fam221a, Fam228b, Fam3c, Sack1d, Fanca, Fancd2, Fance, Fanci, Fap, Far1, Farp2, Fars2, Fat2, Fat3, Fbln1, Fbxl22, Fbxo17, Fcer2, Fcrl1, Fcrla, Fdx1, Fer, Fgd5, Fgf12, Fgf14, Fgfbp3, Fhl1, Fig4, Fign, Fitm1, Fkbp8, Flvcr2, Fndc1, Focad, Folh1, Fosl2, Foxp1, Frem3, Frmpd1, Fsd2, Fsip1, Fstl5, Fut9, Fzd5, Fzr1, G2e3, Gabbr2, Gabra5, Gabrb3, Gabrg1, Gabrg3, Gad2, Gal3st3, Gale, Galnt13, Gap43, Gapdh, Gapdh-ps2, Gar1, Garem2, Gask1b, Gata3, Gatb, Gbp2, Gdpd5, Gem, Gemin7l1, Gemin8, Gh1, Ghsr, Gins4, Giot1, Gja1, Gjd4, Gkn2, Gli3, Glipr2, Glra2, Gmds, Gnaq, Gnb5, Gng4, Gng5, Golga3, Gpc4, Gpc6, Gpihbp1, Gpm6a, Gpr135, Gpr157, Gpr17, Gpr63, Grap, Greb1l, Grem2, Gria3, Gria4, Grid1, Grid2, Grid2ip, Grik2, Grin3a, Grip2, Grm1, Grm2, Grm3, Grm5, Grm7, Grm8, Grpel2 (PMID 32109520)
- Gtf2h4, Gtse1, Gucy1a2, Gulp1, Gzmk, H1f2, H2ac21, H2bc12, H3f3c, Hapln1, Has2, Hcn1, Hcrtr1, Hdac10, Hecw1, Hecw2, Hes5, Hhip, Hint1-ps1, Hip1r, Hivep3, Hk2, Hlf, Hmgb1l5, Hmgb1-ps3, Hmgb2l2, Hmgcs1, Hmx1, Hnmt, Hnrnpab, Hnrnpr, Homer1, Homer2, Hopx, Hoxa3, Hoxb2, Hoxb3, Hoxc4, Hoxd3, Hpca, Hrh1, Hrh2, Hs3st5, Hs3st6, Hsp90aa1, Hsp90b1, Hspa4l, Hspa5, Hspb2, Htr1f, Htr2a, Htr2b, Id2, Ide, Idh1, Ifih1, Ift27, Ighe, Igsf21, Il10ra, Il12rb2, Il1rapl1, Il22ra1, Impdh1, Inafm1, Inava, Inha, Inpp4b, Insc, Insig1, Ip6k3, Iqgap3, Irak2, Irf7, Irx2, Irx4, Isg20, Itgb1bp2, Itih3, Itm2a, Itpk1, Jmjd6, Jph2, Jph3, Jsrp1, Junb, Kalrn, Kank3, Kazn, Kcnc4, Kcne5, Kcng1, Kcng2, Kcng3, Kcnh5, Kcnh8, Kcnip1, Kcnj10, Kcnj3, Kcnj6, Kcnk10, Kcnmb2, Kcnq1, Kcnq3, Kcns2, Kcnt1, Kcnt2, Kdr, Khdrbs2, Kiaa0825, Kif11, Kif15, Kif18a, Kif18b, Kif20b, Kif21b, Kif24, Kif4a, Kifc1, Kirrel3, Kl, Klf3, Klhl1, Klhl14, Klhl15, Klhl31, Klhl41, Klra2, Kmt5a, Knl1, Kntc1, Kpna1, Kpna5, Krt222, Krt84, Krt85, Ksr1, Ksr2, Ky, Lage3, Lamp5, Lancl3, Larp6, Lct, Ldb2, Ldha, Ldlrad3, Lefty2, Lfng, Lgals9 (PMID 32109520)
- Lgi4, Lgr5, Lgr6, Lhx1, Lhx5, Lin28b, Lin7b, Lix1, Lman1l, Lmcd1, Lmod3, Loxhd1, Lpar4, Lpgat1, Lratd1, Lrch1, Lrch2, Lrfn2, Lrfn5, Lrif1, Lrrc14b, Lrrc4b, Lrrc4c, Lrrc7, Lrrc73, Lrrn1, Lrrtm1, Lrrtm3, Lrrtm4, Lrtm2, Lrwd1, Lsm7, Lsp1, Ltbp1, Ly6g6c, Ly75, Lynx1, Lypd1, Lypd6, Lypd6b, Lypla1, Lyve1, Mab21l1, Mab21l2, Mad2l1, Madcam1, Mafk, Magi2, Magt1, Mal, Maml2, Man1a1, Man2a1, Manf, Map2k2, Map2k4, Mapt, Marchf3, Marcks, Marcksl1, Mas1, Mast4, Matn1, Matn3, Matr3, Mb, Mcat, Mchr1, Mcm10, Mcm4, Mcm5, Mcph1, Mdfic, Mdga2, Mdn1, Med16, Med26, Mef2c, Meis2, Melk, Meltf, Mesp2, Metrn, Mettl15, Mettl21c, Mfap4, Micos10, Micu3, Mid1, Mid2, Mis18a, Mis18bp1, Mitf, Mki67, Mlip, Mmab, Mmp16, Mmp9, Mms22l, Mn1, Mns1, Mob1b, Mob3a, Mogs, Morc4, Morn3, Mpo, Mpv17l2, Mrap, Mrpl1, Mrpl14, Mrpl36, Mrpl4, Mrpl45, Mrpl54, Mrps18b, Mrps18c, Mrps22, Mrps26, Mrps34, Mrtfa, Mstn, Mtap, Mtcp1, Mthfd1l, Mthfd2, Mtnr1a, Muc15, Mvk, Myadml2, Mybl2, Mybpc1, Mybpc2, Mybph, Myf6, Myh3, Myh8, Myl1, Myl2, Myl3, Myl4, Mylk2, Myl11, Mymk, Myo18b, Myo3a, Myod1, Myog, Myom3, Myoz1 (PMID 32109520)
- Myoz2, Mypn, Myrfl, Myrip, Myt1l, Naaa, Nab2, Nagk, Nagpa, Nalcn, Nanos1, Nanos3, Nap1l5, Nat14, Nav2, Nav3, Nbeal1, Ncam2, Ncan, Ncapd2, Ncapg, Ncbp2, Ncmap, Ndrg1, Ndst4, Ndufa13, Ndufa2, Ndufa5, Ndufaf2, Ndufb11, Ndufb4, Ndufb5, Ndufb6, Ndufs6, Neb, Necab1, Nefl, Negr1, Neil3, Nek10, Nelfe, Nell1, Nell2, Neto1, Nexmif, Nexn, Nf1, Nfat5, Nfil3, Nfyc, Nipal1, Nipal3, Nipsnap3b, Nkain2, Nkd2, Nkg7, Nkx2-2, Nkx6-1, Nle1, Nlgn1, Nme2, Nod2, Nosip, Notch2, Nova1, Nova2, Noxo1, Npas1, Nphp1, Npvf, Npw, Nr2f6, Nr5a2, Nrap, Nrk, Nrp2, Nrxn3, Nsdhl, Nsl1, Nt5e, Ntng1, Nudt16l1, Nudt8, Nuf2, Nusap1, Nwd2, Nxpe1, Nxph1, Oaz1, Obi1, Oca2, Odc1, Ogn, Oip5, Oit3, Olfm2, Olig1, Olig2, Omg, Opcml, Oprl1, Orai1, Orc4, Osbp2, Osbpl1a, Osbpl8, Oscp1, Osgin1, Osr2, Otp, Oxct1, Oxld1, P2rx7, P3h2, P4ha1, Pak1, Pak3, Pak5, Palm2akap2, Pank3, Pappa, Pappa2, Papss2, Paqr5, Pard3b, Park7, Parpbp, Patz1, Pax2, Pbk, Pcdh12, Pcdh17, Pcdh20, Pcdh7, Pced1b, Pclaf, Pclo, Pcmtd1, Pcolce2, Pcsk1, Pcsk5, Pcsk6, Pcyt2, Pde3a, Pde4b, Pde4d, Pdha1, Pdia4, Pdia6, Pdlim3 (PMID 32109520)
- Pdlim4, Pdss1, Pdxk, Pdxkl1, Pebp1, Pef1, Peli2, Perm1, Pfdn5, Pgam1, Pgam2, Pgls, Pgm5, Pgp, Pheta1, Phf14, Phf20l1, Phldb2, Pias4, Pid1, Piezo2, Pif1, Pigy, Pih1d1, Pik3c2a, Pimreg, Pip5k1b, Piwil1, Pkib, Pkmyt1, Pla2g4b, Pla2r1, Plagl1, Plbd2, Plcg2, Plcl1, Plcl2, Plcxd2, Plcxd3, Pld5, Pld6, Plekhg6, Plin3, Plin4, Plppr1, Plxdc2, Plxna4, Pnkd, Pnmt, Poc1a, Pola1, Poln, Polq, Polr2k, Pop5, Pou2f1, Pou3f2, Pou3f3, Pou4f2, Ppargc1a, Ppdpf, Ppial4d, Ppm1h, Ppox, Ppp1cb, Ppp1r14b, Ppp1r14c, Ppp1r1b, Ppp1r9a, Ppp2r3b, Ppp4c, Pradc1, Prdm5, Prdm6, Prdm8, Prim2, Prima1, Prkar2b, Prkca, Prkcq, Prkd1, Prkdc, Prmt8, Prps2, Prr11, Prr32, Prrg1, Prss53, Prss55, Prss56, Psd2, Psmb6, Psmb7, Psmd10, Psmg1, Psmg2, Psmg3, Pspc1, Ptbp2, Ptges, Ptk2b, Ptn, Ptov1, Ptp4a3, Ptpn4, Ptprk, Ptpru, Ptprz1, Ptx4, Pwwp3a, Pycr1, Pygm, Qrsl1, Qser1, Rab33a, Rab6b, Rabgap1l, Rac3, Rack1, Rad18, Rad51, Ralyl, Ranbp17, Ranbp2, Rap1gap2, Rap2c, Rapgef2, Rasal2, Rasd2, Rasgef1c, Rasl12, Rassf2, Rbbp7, Rbl1, Rbm15, Rbm26, Rbm39, Rbms3, Rbp3, Rbpms, Rbpms2, Rd3l, Rdh13, Recql4, Reep3, Reep6, Rell2, Rem1, Ren, Rexo5 (PMID 32109520)
- Rfk, Rfx3, Rgcc, Rgs6, Rgs7, Rhbdf1, Rhoal1, Rhobtb3, Rhod, Rhoq, Ribc2, Rif1, Rims2, Rims3, Rit2, Rlim, Rnf152, Rnf182, Rnf217, Rnf43, Rnpepl1, Ro60, Robo3, Ror1, Rorb, Rph3a, Rpl10, Rpl12-ps1, Rpl15, Rpl18, Rpl23al1, Rpl24l1, Rpl27, Rpl27a, Rpl27al3, Rpl27al7, Rpl31, Rpl31l15, Rpl34-ps1, Rpl35-ps8, Rpl38l1, Rpl5l1, Rpl6-ps1, Rpl8, Rplp0, Rplp2, Rpp25, Rpp25l, Rps10l1, Rps11, Rps12l2, Rps15, Rps16, Rps16-ps6, Rps17-ps14, Rps18l1, Rps19l1, Rps2, Rps21-ps1, Rps23l1, Rps25, Rps27a, Rps6ka1, Rps6ka3, Rps6ka6, Rrm2, Rsbn1, Rsu1, RT1-T24-3, Rtkn2, Rufy4, Rusf1, Ryr3, Sall3, Samd12, Samd4a, Samd5, Samm50, Sapcd2, Scand1, Scap, Scarb1, Sccpdh, Scd, Scfd2, Scml2, Scn2a, Scn4a, Scn9a, Scnn1a, Scrg1, Scrt1, Scrt2, Sdf2l1, Sec14l5, Sec24a, Selenbp1, Selenoh, Selp, Sema3a, Sema3d, Sema3e, Sema5b, Septin4, Serf2, Sergef, Serpina3c, Serpini1, Sfxn5, Sgca, Sgk1, Sgo2, Sh2b2, Sh2d5, Sh3gl3, Shb, Shc4, Shcbp1, She, Shf, Shh, Shisa6, Shisa8, Shox2, Siglecf, Sik1, Sik2, Sipa1, Sirpb3, Ska1, Skor1, Slc16a6, Slc17a4, Slc17a8, Slc17a9, Slc1a3, Slc22a25, Slc22a6, Slc23a2, Slc24a2, Slc24a3, Slc24a4, Slc25a1, Slc25a18, Slc26a2, Slc26a7, Slc26a9, Slc27a3, Slc2a13, Slc2a8 (PMID 32109520)

Compound: Tetrachlorodibenzodioxin (MeSH D013749)
